Pathway figure: Global insights into acetic acid resistance mechanisms and genetic stability of Acetobacter pasteurianus strains by comparative genomics
Paper: Global insights into acetic acid resistance mechanisms and genetic stability of Acetobacter pasteurianus strains by comparative genomics. Bin Wang, et al. Sci Rep. 2015;5:18330. PMC4686929, F8
Possible Homo sapiens genes, matched automatically to the figure's text: MAEA, THAS, RPL24, IGKV1D-8, IGKV3D-7, RPL23, IGKV1D-43, SCGB1D4

Caption: These include the TCA cycle, pyruvate metabolism, the EMP pathway, the pentose phosphate pathway, terpenoid biosynthesis, glycine metabolism, lipopolysaccharide biosynthesis and peptidoglycan biosynthesis. Enzymes in these pathways are included in .
